Glucose (part 5 of 14)
Rattus norvegicus, Comparative Toxicogenomics Database, MeSH D005947

- N-(1,3-benzodioxol-5-ylmethyl)-2,6-dichlorobenzamide inhibits the reaction [Glucose results in decreased expression of MAP1LC3B protein] (PMID 29128638)
- Sirolimus promotes the reaction [N-(1,3-benzodioxol-5-ylmethyl)-2,6-dichlorobenzamide inhibits the reaction [Glucose results in decreased expression of MAP1LC3B protein]] (PMID 29128638)
- SRT1720 inhibits the reaction [Glucose results in decreased expression of MAP1LC3B protein] (PMID 39127087)
- ULK1 protein affects the reaction [Glucose results in decreased expression of MAP1LC3B protein] (PMID 29128638)
- ULK1 protein affects the reaction [N-(1,3-benzodioxol-5-ylmethyl)-2,6-dichlorobenzamide inhibits the reaction [Glucose results in decreased expression of MAP1LC3B protein]] (PMID 29128638)
- 2-(2-amino-3-methoxyphenyl)-4H-1-benzopyran-4-one inhibits the reaction [Glucose results in increased phosphorylation of MAPK1 protein] (PMID 16572112, 20060012, 31838053)
- 2-(2-amino-3-methoxyphenyl)-4H-1-benzopyran-4-one inhibits the reaction [[sphingosine 1-phosphate co-treated with Glucose] results in increased expression of MAPK1 protein modified form] (PMID 22406263)
- cinnamaldehyde inhibits the reaction [Glucose results in increased phosphorylation of MAPK1 protein] (PMID 20060012)
- diphenyleneiodonium inhibits the reaction [Glucose results in increased phosphorylation of MAPK1 protein] (PMID 31838053)
- diphenyliodonium inhibits the reaction [Glucose results in increased phosphorylation of MAPK1 protein] (PMID 16572112)
- farrerol inhibits the reaction [Glucose results in increased phosphorylation of MAPK1 protein] (PMID 31838053)
- Glucose results in increased phosphorylation of and results in increased activity of MAPK1 protein (PMID 19587355)
- Hydrogen Peroxide promotes the reaction [Glucose results in increased expression of MAPK1 protein modified form] (PMID 20860660)
- linderalactone inhibits the reaction [Glucose results in increased phosphorylation of MAPK1 protein] (PMID 37757635)
- MAPK1 protein promotes the reaction [NRG1 protein results in increased transport of Glucose] (PMID 14711829)
- N-(2-(4-bromocinnamylamino)ethyl)-5-isoquinolinesulfonamide inhibits the reaction [Quercetin promotes the reaction [Glucose results in increased expression of MAPK1 protein modified form]] (PMID 20860660)
- PRKCB protein affects the reaction [Glucose results in increased phosphorylation of and results in increased activity of MAPK1 protein] (PMID 19587355)
- Quercetin promotes the reaction [Glucose results in increased expression of MAPK1 protein modified form] (PMID 20860660)
- Resveratrol inhibits the reaction [Glucose results in increased phosphorylation of MAPK1 protein] (PMID 24971582)
- ruboxistaurin inhibits the reaction [Glucose results in increased phosphorylation of and results in increased activity of MAPK1 protein] (PMID 19587355)
- [sphingosine 1-phosphate co-treated with Glucose] results in increased expression of MAPK1 protein modified form (PMID 22406263)
- Superoxides affects the reaction [Glucose results in increased phosphorylation of MAPK1 protein] (PMID 16572112)
- U 0126 inhibits the reaction [Glucose results in increased expression of MAPK1 protein modified form] (PMID 20860660)
- U 0126 inhibits the reaction [Quercetin promotes the reaction [Glucose results in increased expression of MAPK1 protein modified form]] (PMID 20860660)
- 2-(2-amino-3-methoxyphenyl)-4H-1-benzopyran-4-one inhibits the reaction [Glucose results in increased phosphorylation of MAPK3 protein] (PMID 16572112, 20060012, 31838053)
- 2-(2-amino-3-methoxyphenyl)-4H-1-benzopyran-4-one inhibits the reaction [[sphingosine 1-phosphate co-treated with Glucose] results in increased expression of MAPK3 protein modified form] (PMID 22406263)
- cinnamaldehyde inhibits the reaction [Glucose results in increased phosphorylation of MAPK3 protein] (PMID 20060012)
- diphenyleneiodonium inhibits the reaction [Glucose results in increased phosphorylation of MAPK3 protein] (PMID 31838053)
- diphenyliodonium inhibits the reaction [Glucose results in increased phosphorylation of MAPK3 protein] (PMID 16572112)
- farrerol inhibits the reaction [Glucose results in increased phosphorylation of MAPK3 protein] (PMID 31838053)
- Glucose results in increased phosphorylation of and results in increased activity of MAPK3 protein (PMID 19587355)
- Hydrogen Peroxide promotes the reaction [Glucose results in increased expression of MAPK3 protein modified form] (PMID 20860660)
- linderalactone inhibits the reaction [Glucose results in increased phosphorylation of MAPK3 protein] (PMID 37757635)
- MAPK3 protein promotes the reaction [NRG1 protein results in increased transport of Glucose] (PMID 14711829)
- N-(2-(4-bromocinnamylamino)ethyl)-5-isoquinolinesulfonamide inhibits the reaction [Quercetin promotes the reaction [Glucose results in increased expression of MAPK3 protein modified form]] (PMID 20860660)
- PRKCB protein affects the reaction [Glucose results in increased phosphorylation of and results in increased activity of MAPK3 protein] (PMID 19587355)
- Quercetin promotes the reaction [Glucose results in increased expression of MAPK3 protein modified form] (PMID 20860660)
- Resveratrol inhibits the reaction [Glucose results in increased phosphorylation of MAPK3 protein] (PMID 24971582)
- ruboxistaurin inhibits the reaction [Glucose results in increased phosphorylation of and results in increased activity of MAPK3 protein] (PMID 19587355)
- [sphingosine 1-phosphate co-treated with Glucose] results in increased expression of MAPK3 protein modified form (PMID 22406263)
- Superoxides affects the reaction [Glucose results in increased phosphorylation of MAPK3 protein] (PMID 16572112)
- U 0126 inhibits the reaction [Glucose results in increased expression of MAPK3 protein modified form] (PMID 20860660)
- U 0126 inhibits the reaction [Quercetin promotes the reaction [Glucose results in increased expression of MAPK3 protein modified form]] (PMID 20860660)
- Chlorogenic Acid inhibits the reaction [Glucose results in increased phosphorylation of MAPK8 protein] (PMID 34801538)
- linderalactone inhibits the reaction [Glucose results in increased phosphorylation of MAPK8 protein] (PMID 37757635)
- Metformin inhibits the reaction [Glucose results in increased phosphorylation of MAPK8 protein] (PMID 34801538)
- [[Paraquat results in increased phosphorylation of MAPK8 protein] which results in decreased abundance of Insulin] which results in increased abundance of Glucose (PMID 36394833)
- Scopoletin inhibits the reaction [Glucose results in increased phosphorylation of MAPK8 protein] (PMID 37619648)
- NFE2L2 protein affects the reaction [Glucose results in decreased expression of MAS1 mRNA] (PMID 29211853)
- oltipraz inhibits the reaction [trigonelline inhibits the reaction [Glucose results in decreased expression of MAS1 mRNA]] (PMID 29211853)
- trigonelline inhibits the reaction [Glucose results in decreased expression of MAS1 mRNA] (PMID 29211853)
- Quercetin inhibits the reaction [Glucose results in increased expression of MCP1 mRNA] (PMID 20542118)
- Quercetin inhibits the reaction [Glucose results in increased expression of MCP1 protein] (PMID 20542118)
- MFAP3 protein results in decreased susceptibility to [Oxygen deficiency co-treated with Glucose deficiency] (PMID 21124846)
- cinnamic acid inhibits the reaction [Glucose results in decreased expression of MFN2 protein] (PMID 30144576)
- Metformin inhibits the reaction [Glucose results in decreased expression of MFN2 protein] (PMID 30144576)
- [Oxygen deficiency co-treated with Glucose deficiency] results in decreased expression of MFN2 protein (PMID 36806343)
- Oxygen deficiency inhibits the reaction [Glucose results in increased expression of MFN2 protein] (PMID 27684054)
- qishen yiqi inhibits the reaction [[Oxygen deficiency co-treated with Glucose deficiency] results in decreased expression of MFN2 protein] (PMID 36806343)
- Sevoflurane inhibits the reaction [Oxygen deficiency inhibits the reaction [Glucose results in increased expression of MFN2 protein]] (PMID 27684054)
- MIR135A2 mRNA inhibits the reaction [[Oxygen deficiency co-treated with Glucose deficiency] results in decreased expression of NFE2L2 protein] (PMID 29719095)
- MIR135A2 mRNA inhibits the reaction [[Oxygen deficiency co-treated with Glucose deficiency] results in decreased expression of NQO1 mRNA] (PMID 29719095)
- [Oxygen deficiency co-treated with Glucose deficiency] results in decreased expression of MIR135A2 mRNA (PMID 29719095)
- MIR217 mRNA affects the reaction [Glucose results in decreased expression of SIRT1 mRNA] (PMID 26891083)
- MIR217 mRNA affects the reaction [Glucose results in decreased expression of SIRT1 protein] (PMID 26891083)
- MIR217 mRNA affects the reaction [Glucose results in increased expression of TGFB1 protein] (PMID 26891083)
- MIR217 mRNA affects the reaction [Glucose results in increased expression of VEGFA protein] (PMID 26891083)
- farrerol inhibits the reaction [Glucose results in decreased expression of MMP2 mRNA] (PMID 31838053)
- farrerol inhibits the reaction [Glucose results in decreased expression of MMP2 protein] (PMID 31838053)
- Rosiglitazone inhibits the reaction [Glucose results in increased expression of MMP2 mRNA] (PMID 18665442)
- Rosiglitazone inhibits the reaction [Glucose results in increased expression of MMP2 protein] (PMID 18665442)
- farrerol inhibits the reaction [Glucose results in decreased expression of MMP9 mRNA] (PMID 31838053)
- farrerol inhibits the reaction [Glucose results in decreased expression of MMP9 protein] (PMID 31838053)
- Glucose affects the reaction [Azoxymethane affects the expression of MMP9 protein] (PMID 22467055)
- [Linoleic Acid co-treated with Glucose] affects the reaction [Azoxymethane affects the expression of MMP9 protein] (PMID 22467055)
- MORF4L2 protein results in decreased susceptibility to [Oxygen deficiency co-treated with Glucose deficiency] (PMID 21124846)
- MORN4 protein results in decreased susceptibility to [Oxygen deficiency co-treated with Glucose deficiency] (PMID 21124846)
- [Oxygen deficiency co-treated with Glucose deficiency] results in increased activity of MPO protein (PMID 23758074)
- Quercetin inhibits the reaction [[Oxygen deficiency co-treated with Glucose deficiency] results in increased activity of MPO protein] (PMID 23758074)
- manumycin inhibits the reaction [Glucose results in increased activity of MRAS protein] (PMID 18569938)
- Simvastatin inhibits the reaction [Glucose results in increased activity of MRAS protein] (PMID 18569938)
- manganese(III)-tetrakis(4-benzoic acid)porphyrin affects the reaction [Glucose affects the expression of MT1A mRNA] (PMID 22643931)
- N,N,N',N'-tetrakis(2-pyridylmethyl)ethylenediamine inhibits the reaction [Glucose results in increased expression of MT1A mRNA] (PMID 23056475)
- zinc chloride promotes the reaction [Glucose results in increased expression of MT1A mRNA] (PMID 23056475)
- N,N,N',N'-tetrakis(2-pyridylmethyl)ethylenediamine inhibits the reaction [Glucose results in increased expression of MT2A mRNA] (PMID 23056475)
- zinc chloride promotes the reaction [Glucose results in increased expression of MT2A mRNA] (PMID 23056475)
- gastrodin inhibits the reaction [Glucose results in decreased phosphorylation of MTOR protein] (PMID 33764184)
- Resveratrol inhibits the reaction [Glucose results in increased phosphorylation of MTOR protein] (PMID 28713934)
- manganese(III)-tetrakis(4-benzoic acid)porphyrin affects the reaction [Glucose affects the expression of MYC mRNA] (PMID 22643931)
- Artesunate inhibits the reaction [Glucose results in increased expression of MYD88 protein] (PMID 30031708)
- imeglimin promotes the reaction [Glucose results in increased expression of NAMPT mRNA] (PMID 33606677)
- bisindolylmaleimide I inhibits the reaction [Glucose results in increased expression of and results in increased phosphorylation of NCF1 protein] (PMID 17320767)
- dorsomorphin inhibits the reaction [Resveratrol inhibits the reaction [Glucose results in increased expression of NCF1 protein]] (PMID 26054749)
- Glucose results in increased expression of and results in increased phosphorylation of NCF1 protein (PMID 17320767)
- Glucose results in increased phosphorylation of and affects the localization of NCF1 protein (PMID 19854265)
- NCF1 protein promotes the reaction [Glucose results in increased chemical synthesis of Reactive Oxygen Species] (PMID 22245600)
- PRKCB protein affects the reaction [Glucose results in increased phosphorylation of and affects the localization of NCF1 protein] (PMID 19854265)
- puerarin inhibits the reaction [Glucose results in increased phosphorylation of and affects the localization of NCF1 protein] (PMID 19854265)
- pyrazolanthrone inhibits the reaction [Glucose results in increased expression of NCF1 protein] (PMID 22245600)
- Resveratrol inhibits the reaction [Glucose results in increased expression of NCF1 mRNA] (PMID 22245600)
- Resveratrol inhibits the reaction [Glucose results in increased expression of NCF1 protein] (PMID 22245600, 26054749)
- Resveratrol inhibits the reaction [Glucose results in increased phosphorylation of NCF1 protein] (PMID 24971582)
- dorsomorphin inhibits the reaction [Resveratrol inhibits the reaction [Glucose results in increased expression of NCF2 protein]] (PMID 26054749)
- Glucose results in increased phosphorylation of and affects the localization of NCF2 protein (PMID 19854265)
- PRKCB protein affects the reaction [Glucose results in increased phosphorylation of and affects the localization of NCF2 protein] (PMID 19854265)
- puerarin inhibits the reaction [Glucose results in increased phosphorylation of and affects the localization of NCF2 protein] (PMID 19854265)
- Resveratrol inhibits the reaction [Glucose results in increased expression of NCF2 protein] (PMID 26054749)
- NDRG2 protein affects the susceptibility to [Oxygen deficiency co-treated with Glucose deficiency] (PMID 23451161)
- [Oxygen deficiency co-treated with Glucose deficiency] affects the localization of NDRG2 protein (PMID 23451161)
- [Oxygen deficiency co-treated with Glucose deficiency] results in increased expression of NDRG2 mRNA (PMID 23451161)
- [Oxygen deficiency co-treated with Glucose deficiency] results in increased expression of NDRG2 protein (PMID 23451161)
- TP53 protein affects the reaction [[Oxygen deficiency co-treated with Glucose deficiency] results in increased expression of NDRG2] (PMID 23451161)
- [Glucose deficiency co-treated with Galactose co-treated with Pyruvic Acid] results in increased expression of NDUFB8 protein (PMID 25997894)
- 4-benzyl-2-methyl-1,2,4-thiadiazolidine-3,5-dione inhibits the reaction [[Glucose co-treated with gastrodin] affects the localization of NFE2L2 protein] (PMID 33764184)
- diallyl trisulfide promotes the reaction [Glucose results in increased expression of and affects the localization of NFE2L2 protein] (PMID 23453443)
- diosmetin promotes the reaction [[Oxygen deficiency co-treated with Glucose deficiency] results in increased expression of and affects the localization of NFE2L2 protein] (PMID 35191607)
- [Glucose co-treated with gastrodin] affects the localization of NFE2L2 protein (PMID 33764184)
- Glucose results in increased expression of and affects the localization of NFE2L2 protein (PMID 23453443)
- Inositol inhibits the reaction [Glucose results in decreased expression of NFE2L2 protein] (PMID 35243728)
- NFE2L2 protein affects the reaction [Glucose results in increased expression of NQO1 mRNA] (PMID 29211853)
- NFE2L2 protein promotes the reaction [diosmetin inhibits the reaction [[Oxygen deficiency co-treated with Glucose deficiency] results in increased expression of PARP1 protein modified form]] (PMID 35191607)
- NFE2L2 protein promotes the reaction [diosmetin promotes the reaction [[Oxygen deficiency co-treated with Glucose deficiency] results in increased expression of and affects the localization of NFE2L2 protein]] (PMID 35191607)
- oltipraz inhibits the reaction [trigonelline inhibits the reaction [Glucose results in increased expression of NFE2L2 protein]] (PMID 29211853)
- [Oxygen deficiency co-treated with Glucose deficiency] results in decreased expression of NFE2L2 protein (PMID 29719095)
- [Oxygen deficiency co-treated with Glucose deficiency] results in increased expression of and affects the localization of NFE2L2 protein (PMID 35191607)
- Quercetin inhibits the reaction [Glucose results in decreased expression of NFE2L2 mRNA] (PMID 23770986)
- Quercetin inhibits the reaction [Glucose results in decreased expression of NFE2L2 protein] (PMID 23770986)
- SRT1720 inhibits the reaction [Glucose results in decreased expression of NFE2L2 protein] (PMID 31639451)
- trigonelline inhibits the reaction [Glucose results in increased expression of NFE2L2 protein] (PMID 29211853)
- 3,3',4,5'-tetrahydroxystilbene inhibits the reaction [Glucose results in decreased expression of NFKBIA protein] (PMID 31323227)
- Glucose results in increased phosphorylation of and results in increased degradation of NFKBIA protein (PMID 22245600)
- prolinedithiocarbamate inhibits the reaction [Glucose results in decreased expression of NFKBIA protein] (PMID 23376009)
- pyrazolanthrone inhibits the reaction [Glucose results in increased phosphorylation of and results in increased degradation of NFKBIA protein] (PMID 22245600)
- Quercetin inhibits the reaction [Glucose results in increased expression of NFKBIA protein] (PMID 23770986)
- Quercetin inhibits the reaction [Glucose results in increased expression of NFKBIA protein modified form] (PMID 23770986)
- Resveratrol inhibits the reaction [Glucose results in increased phosphorylation of and results in increased degradation of NFKBIA protein] (PMID 22245600)
- Resveratrol inhibits the reaction [Glucose results in increased phosphorylation of NFKBIA protein] (PMID 24971582)
- Sulfasalazine inhibits the reaction [Glucose results in increased phosphorylation of and results in increased degradation of NFKBIA protein] (PMID 22245600)
- Y 27632 inhibits the reaction [Glucose results in decreased expression of NFKBIA protein] (PMID 23376009)
- formononetin inhibits the reaction [Glucose results in decreased expression of NGF mRNA] (PMID 37944786)
- formononetin inhibits the reaction [Glucose results in decreased secretion of and results in decreased expression of NGF protein] (PMID 37944786)
- Glucose results in decreased secretion of and results in decreased expression of NGF protein (PMID 37944786)
- Allopurinol inhibits the reaction [Glucose results in increased expression of NLRP3 protein] (PMID 23647015)
- Artesunate inhibits the reaction [Glucose results in increased expression of NLRP3 protein] (PMID 30031708)
- diosmetin inhibits the reaction [[Oxygen deficiency co-treated with Glucose deficiency] results in increased expression of NLRP3 protein] (PMID 35191607)
- ethyl 6-(N-(2-chloro-4-fluorophenyl)sulfamoyl)cyclohex-1-ene-1-carboxylate inhibits the reaction [Glucose results in increased expression of NLRP3 protein] (PMID 30031708)
- [Oxygen deficiency co-treated with Glucose deficiency] results in increased expression of NLRP3 protein (PMID 35191607)
- prolinedithiocarbamate inhibits the reaction [Glucose results in increased expression of NLRP3 protein] (PMID 30031708)
- Quercetin inhibits the reaction [Glucose results in increased expression of NLRP3 protein] (PMID 23647015)
- rhodioloside inhibits the reaction [Glucose results in increased expression of NLRP3 protein] (PMID 29031534)
- NOL6 protein results in decreased susceptibility to [Oxygen deficiency co-treated with Glucose deficiency] (PMID 21124846)
- [Linoleic Acid co-treated with Glucose] affects the reaction [Azoxymethane affects the expression of NOS2 protein] (PMID 22467055)
- [Oxygen co-treated with Glucose] promotes the reaction [[Oxygen deficiency co-treated with Glucose deficiency] results in increased expression of NOS2 protein] (PMID 23061969)
- [Oxygen deficiency co-treated with Glucose deficiency] results in increased expression of NOS2 protein (PMID 23061969)
- PRKCB protein affects the reaction [Glucose results in increased expression of NOS2 protein] (PMID 19587355)
- Quercetin inhibits the reaction [Glucose results in increased expression of NOS2 mRNA] (PMID 23770986)
- Quercetin inhibits the reaction [Glucose results in increased expression of NOS2 protein] (PMID 23770986)
- ruboxistaurin inhibits the reaction [Glucose results in increased expression of NOS2 protein] (PMID 19587355)
- 2-(2-amino-3-methoxyphenyl)-4H-1-benzopyran-4-one inhibits the reaction [Glucose results in increased expression of NOX4 protein] (PMID 31838053)
- Antigen-Antibody Complex inhibits the reaction [[Oxygen deficiency co-treated with Glucose deficiency] results in increased expression of NOX4 mRNA] (PMID 29702141)
- diphenyliodonium inhibits the reaction [Glucose results in increased expression of NOX4 protein] (PMID 31838053)
- farrerol inhibits the reaction [Glucose results in increased expression of NOX4 mRNA] (PMID 31838053)
- farrerol inhibits the reaction [Glucose results in increased expression of NOX4 protein] (PMID 31838053)
- [Oxygen deficiency co-treated with Glucose deficiency] results in increased expression of NOX4 mRNA (PMID 29702141)
- cinnamic acid inhibits the reaction [Glucose results in increased expression of NPPA protein] (PMID 30144576)
- linderalactone inhibits the reaction [Glucose results in increased expression of NPPA mRNA] (PMID 37757635)
- Metformin inhibits the reaction [Glucose results in increased expression of NPPA protein] (PMID 30144576)
- NPPA protein inhibits the reaction [SLC5A2 protein results in increased uptake of Glucose] (PMID 15127950)
- Propofol inhibits the reaction [Glucose results in increased expression of NPPA mRNA] (PMID 24810525)
- STAT3 protein affects the reaction [Propofol inhibits the reaction [Glucose results in increased expression of NPPA mRNA]] (PMID 24810525)
- linderalactone inhibits the reaction [Glucose results in increased expression of NPPB mRNA] (PMID 37757635)
- 17-(dimethylaminoethylamino)-17-demethoxygeldanamycin inhibits the reaction [Dexamethasone inhibits the reaction [Glucose results in increased expression of NPY protein]] (PMID 31778773)
- Dexamethasone inhibits the reaction [Glucose results in increased expression of NPY protein] (PMID 31778773)
- diosmetin promotes the reaction [[Oxygen deficiency co-treated with Glucose deficiency] results in increased expression of NQO1 mRNA] (PMID 35191607)
- diosmetin promotes the reaction [[Oxygen deficiency co-treated with Glucose deficiency] results in increased expression of NQO1 protein] (PMID 35191607)
- [Oxygen deficiency co-treated with Glucose deficiency] results in decreased expression of NQO1 mRNA (PMID 29719095)
- [Oxygen deficiency co-treated with Glucose deficiency] results in increased expression of NQO1 mRNA (PMID 35191607)
- [Oxygen deficiency co-treated with Glucose deficiency] results in increased expression of NQO1 protein (PMID 35191607)
- Allopurinol inhibits the reaction [Glucose results in increased expression of NR1H3 protein] (PMID 23647015)
- Quercetin inhibits the reaction [Glucose results in increased expression of NR1H3 protein] (PMID 23647015)
- [Oxygen deficiency co-treated with Glucose deficiency] results in decreased expression of NRF1 protein (PMID 36806343)
- qishen yiqi inhibits the reaction [[Oxygen deficiency co-treated with Glucose deficiency] results in decreased expression of NRF1 protein] (PMID 36806343)
- NRG1 protein results in increased transport of Glucose (PMID 14711829)
- PDK1 protein promotes the reaction [NRG1 protein results in increased transport of Glucose] (PMID 14711829)
- PRKCZ protein promotes the reaction [NRG1 protein results in increased transport of Glucose] (PMID 14711829)
- Tosylphenylalanyl Chloromethyl Ketone inhibits the reaction [NRG1 protein results in increased transport of Glucose] (PMID 14711829)
- NTS protein results in increased transport of Glucose (PMID 11208724)
- Glucose inhibits the reaction [Cyclic AMP results in increased activity of OAT protein] (PMID 2827574)
- Berberine inhibits the reaction [Glucose results in decreased expression of and results in decreased ubiquitination of OPA1 protein] (PMID 39127087)
- cinnamic acid inhibits the reaction [Glucose results in decreased expression of OPA1 protein] (PMID 30144576)
- Glucose results in decreased expression of and results in decreased ubiquitination of OPA1 protein (PMID 39127087)
- Metformin inhibits the reaction [Glucose results in decreased expression of OPA1 protein] (PMID 30144576)
- [Oxygen deficiency co-treated with Glucose deficiency] results in increased cleavage of OPA1 protein (PMID 36806343)
- qishen yiqi inhibits the reaction [[Oxygen deficiency co-treated with Glucose deficiency] results in increased cleavage of OPA1 protein] (PMID 36806343)
- Chlorogenic Acid inhibits the reaction [Glucose results in increased expression of P4HB protein] (PMID 34801538)
- Metformin inhibits the reaction [Glucose results in increased expression of P4HB protein] (PMID 34801538)
- diosmetin inhibits the reaction [[Oxygen deficiency co-treated with Glucose deficiency] results in increased expression of PARP1 protein modified form] (PMID 35191607)
- [Oxygen deficiency co-treated with Glucose deficiency] results in increased cleavage of PARP1 protein (PMID 33225685)
- [Oxygen deficiency co-treated with Glucose deficiency] results in increased expression of PARP1 protein modified form (PMID 22639866, 35191607)
- protosappanin A inhibits the reaction [[Oxygen deficiency co-treated with Glucose deficiency] results in increased cleavage of PARP1 protein] (PMID 33225685)
- Quercetin inhibits the reaction [Glucose results in increased cleavage of PARP1 protein] (PMID 22524206)
- Scopoletin inhibits the reaction [Glucose results in decreased expression of PARP1 protein] (PMID 37619648)
- sesamin inhibits the reaction [Glucose results in increased cleavage of PARP1 protein] (PMID 22524206)
- Simvastatin inhibits the reaction [Glucose results in increased activity of PARP1 protein] (PMID 18004065)
- Resveratrol inhibits the reaction [Glucose results in increased expression of PCNA protein] (PMID 24971582)
- Rosiglitazone inhibits the reaction [Glucose results in increased expression of PCNA protein] (PMID 18665442)
- [Dexamethasone results in decreased oxidation of Glucose] which results in increased phosphorylation of and results in decreased activity of PDP1 protein (PMID 20181797)
- lipopolysaccharide, Escherichia coli O111 B4 inhibits the reaction [Glucose results in increased expression of PDX1 mRNA] (PMID 22558381)
- Inositol inhibits the reaction [Glucose results in decreased expression of PHB2 protein] (PMID 35243728)
- Inositol inhibits the reaction [Glucose results in decreased expression of PINK1 protein] (PMID 35243728)
- 4-hydroxy-3-(4-(2-hydroxyphenyl)phenyl)-6-oxo-7H-thieno(2,3-b)pyridine-5-carbonitrile inhibits the reaction [Glucose results in increased expression of PKLR mRNA] (PMID 31974165)
- Fatty Acids affects the reaction [Glucose results in increased activity of PKLR protein] (PMID 16644726)
- Fatty Acids, Unsaturated inhibits the reaction [Glucose results in increased expression of PKLR mRNA] (PMID 16644726)
- Metformin inhibits the reaction [Glucose results in increased expression of PKLR mRNA] (PMID 31974165)
- pirinixic acid inhibits the reaction [Glucose results in increased activity of PKLR protein] (PMID 16644726)
- pirinixic acid inhibits the reaction [Glucose results in increased expression of PKLR mRNA] (PMID 16644726)
- acetovanillone inhibits the reaction [Glucose results in increased expression of PLCB1 protein] (PMID 20691780)
- acetovanillone inhibits the reaction [Glucose results in increased expression of PLCB2 protein] (PMID 20691780)
- Allopurinol inhibits the reaction [Glucose results in decreased expression of PPARA protein] (PMID 23647015)
- HET0016 inhibits the reaction [naringenin inhibits the reaction [Glucose results in decreased expression of PPARA protein]] (PMID 31063766)
- naringenin inhibits the reaction [Glucose results in decreased expression of PPARA protein] (PMID 31063766)
- [pirinixic acid binds to and results in increased activity of PPARA protein] which affects the metabolism of Glucose (PMID 18469201)
- [pirinixic acid binds to and results in increased activity of PPARA protein] which results in increased susceptibility to Glucose (PMID 18854422)
- Quercetin inhibits the reaction [Glucose results in decreased expression of PPARA protein] (PMID 23647015)
- TXNIP mRNA promotes the reaction [Glucose results in decreased expression of PPARA protein] (PMID 23647015)
- HET0016 inhibits the reaction [naringenin inhibits the reaction [Glucose results in decreased expression of PPARB protein]] (PMID 31063766)
- naringenin inhibits the reaction [Glucose results in decreased expression of PPARB protein] (PMID 31063766)
- [ciglitazone binds to and results in increased activity of PPARG protein] which results in increased transport of Glucose (PMID 18063688)
- HET0016 inhibits the reaction [naringenin inhibits the reaction [Glucose results in decreased expression of PPARG protein]] (PMID 31063766)
- naringenin inhibits the reaction [Glucose results in decreased expression of PPARG protein] (PMID 31063766)
- [Oxygen deficiency co-treated with Glucose deficiency] results in increased expression of PPARG mRNA (PMID 37606869)
- tetrahydropalmatine inhibits the reaction [[Oxygen deficiency co-treated with Glucose deficiency] results in increased expression of PPARG mRNA] (PMID 37606869)
- formononetin inhibits the reaction [Glucose results in decreased expression of PPARGC1A mRNA] (PMID 37944786)
